Compound: Isopropalin
KEGG compound C19063

## Properties
  Formula: C15H23N3O4
  Exact mass: 309.1689
  Mol weight: 309.36

## Classification
  Pesticides > Obsolete pesticides > Herbicides > Dinitroaniline herbicides

## Cross-references
  CAS: 33820-53-0
  PubChem: 124489735
  ChEBI: 82189
